Regulon: TPP regulon
Species: Erythrobacter sp. NAP1
Database: RegPrecise 3
Biological process: Thiamine biosynthesis
Effector: Thiamine pyrophosphate
Regulator family: RF00059
Regulog: TPP - Sphingomonadales
Regulator type: RNA regulatory element
Size: 1 genes in 1 operons
Method: comparative genomics reconstruction; positions are relative to the first gene's start codon

Regulated operons:
Operon thiC
  Element: AGTCATCCCCGGGGA... at -149 (score 56.6)
  thiC (NAP1_10193): Thiamin biosynthesis protein ThiC
